EC 6.2.1.47: medium-chain-fatty-acid-[acyl-carrier-protein] ligase (BRENDA)
Reaction: ATP + a medium-chain fatty acid + a holo-[acyl-carrier protein] = AMP + diphosphate + a medium-chain acyl-[acyl-carrier protein]
Class: Ligases > Forming carbon-sulfur bonds > Acid-thiol ligases
Synonyms: jamA
MetaCyc pathways: 5-hexynoate biosynthesis; 9-decynoate biosynthesis; hectochlorin biosynthesis
BRENDA pathways: lipoate biosynthesis

Edwards, D.J.; Marquez, B.L.; Nogle, L.M.; McPhail, K.; Goeger, D.E.; Roberts, M.A.; Gerwick, W.H. Structure and biosynthesis of the jamaicamides, new mixed polyketide-peptide neurotoxins from the marine cyanobacterium Lyngbya majuscula (2004), Chem. Biol., 11, 817-33.
Organisms: Lyngbya majuscula
Protein: jamA (Q6E7K9)
Substrates and products: ATP + hex-5-enoic acid + a holo-[acyl-carrier protein] -> AMP + diphosphate + hex-5-enoyl-[acyl-carrier protein]; ATP + hex-5-ynoic acid + a holo-[acyl-carrier protein] -> AMP + diphosphate + hex-5-ynoyl-[acyl-carrier protein]
Names used: jamA